Candidate Homo sapiens genes, from OCR of the figure and alias matching: NFKB2, RELA, NFKB1, TYK2, REL, TLR4, NFKBIA, STAT5B, JAK1, RELB, JAK3, STAT5A, PPARA, STAT1, STAT6, STAT3, IRF6, JAK2, STAT2, STAT4

Caption: Cellular mechanism of the LPS in the liver and interaction of PPARα at several levels of the inflammatory signaling pathway. Interaction with the NFκB pathway. LPS increases cytokines including TNF-α, IL-1β, and IL-6 through theNFκB pathway. Fenofibrate, a PPARα agonist, inhibits the NFκB pathway through blocking translocation of NFκB into nucleus. (1) Inhibition of phosphorylation of IκB. (2) Inhibition of nuclear translocation of inflammatory transcription factors. (3) Interference with activation of the transcription initiation complex via cofactor interaction.
Paper: Fenofibrate, a peroxisome proliferator-activated receptor α-agonist, blocks lipopolysaccharide-induced inflammatory pathways in mouse liver. Tae Wan Won. Korean J Hepatobiliary Pancreat Surg. 2013 Aug;17(3):89-108. PMC4304524, F21
Pathway figure: Cellular mechanism of the LPS in the liver and interaction of PPARA at several levels of the inflammatory signaling pathway
